Type: protein
Organism: Homo sapiens

Targets:
1. [this protein] up-regulates SMARCC1 by binding. PMID 10078207
2. [this protein] up-regulates SMARCC2 by binding. PMID 10078207
3. [this protein] up-regulates TERT by binding. PMID 19571879
4. [this protein] up-regulates ZEB1 by binding. PMID 20418909
5. [this protein] is a component of Brain-specific SWI/SNF [this protein] variant (complex). PMID 11790558
6. [this protein] is a component of Embryonic stem cell-specific SWI/SNF (complex). PMID 19279220
7. [this protein] is a component of Muscle cell-specific SWI/SNF [this protein] variant (complex). PMID 11073988
8. [this protein] is a component of SWI/SNF ACTL6B varian (complex). PMID 30397315
9. [this protein] is a component of SWI/SNF complex (complex). PMID 15627498
10. [this protein] increases the expression of ABCG2 by transcriptional regulation (indirect). PMID 18234970

Regulator: SMARCA4
Identifier: P51532
Protein name: SWI/SNF-related matrix-associated actin-dependent regulator of chromatin subfamily A member 4